Curated chemical-gene interactions, Comparative Toxicogenomics Database
Organism: Homo sapiens

The compound results in decreased expression of mRNA:
- ERBB2 (PMID 16417271)

Compound: Peptide Nucleic Acids (MeSH D020135)
